Possible Homo sapiens genes, matched automatically to the figure's text: TNF, MSC, STAT3

Caption: Hypothetical model of ischemic/hypoxic effects on cardiac myocytes and stem cells. Simplified pathways illustrating the relationship between the STAT3 signaling and p38 MAPK pathway under hypoxia or TNF stimulation in MSC production of VEGF.
Paper: STAT3 Mediates Bone Marrow Mesenchymal Stem Cell VEGF Production. Meijing Wang, et al. J Mol Cell Cardiol. ;42(6):1009-1015. PMC1993849, Figure 7
Pathway figure: Ischemic/hypoxic effects on cardiac myocytes and stem cells
